Organisms with evidence: Glandularia x hybrida, Silene dioica, Perilla frutescens, Dahlia variabilis
Source: PlantCyc 17.0

Reaction steps:
1. pelargonidin-3-O-β-D-glucoside + UDP-β-L-rhamnose => pelargonidin-3-O-rutinoside + UDP + H+ (EC 2.4.1)
   enzyme: anthocyanidin-3-O-glucoside-6"-O-rhamnosyltransferase [Silene dioica], gene not recorded; activated by Mn2+, Mg2+, Co2+; inhibited by p-chloromercuribenzoate, N-ethylmaleimide. Note: The enzyme catalyzing the transfer of the rhamnose moiety from UDP-L-rhamnose to the 3-O-glucose of anthocyanidin 3-O-glucoside, i.e. anthocyanidin 3-O-glucoside-6"-O-rhamnosyltransferase was partially purified from petals of Silene dioica. The enzyme preferred the anthocyanidin 3-monoglucoside over the anthocyanidin 3,5-diglucoside. It was proposed that the gene N in Silene dioica controls the production of the enzyme because mutant plants lacking the N gene did not express any rhamnosyltransferase activity.
2. UDP-α-D-glucose + pelargonidin-3-O-rutinoside => H+ + pelargonidin-3-O-rutinoside-5-O-β-D-glucoside + UDP (EC 2.4.1.116)
   enzyme: anthocyanidin-3-O-rutinoside-5-O-glucosyltransferase [Silene dioica], gene not recorded; inhibited by Hg2+
3. (E)-4-coumaroyl-CoA + pelargonidin-3-O-β-D-glucoside => pelargonidin 3-O-β-D-(4-coumaroyl)glucoside + coenzyme A (EC 2.3.1)
   enzyme: anthocyanin 3-aromatic acyltransferase [Perilla frutescens], encoded by PfAT208; inhibited by Zn2+, N-ethylmaleimide, diethylpyrocarbonate, p-chloromercuribenzoate, Al3+; evidence: PMID 10845463. Note: Anthocyanidin 3-O-glucoside 6''-O-acyltransferase (3AT) has been partially purified and characterized from the red leaves of Perilla frutescens, which accumulate malonylshisonin. A part of the AT208 gene was amplified from Perilla frutescens cDNA library using degenerate primers based on conserved amino acid sequences in anthocyanin aromatic acyltransferases, and used to identify a cDNA clone. The cDNA was recombinantly expressed in Escherichia coli and purified. The recombinant enzyme catalyzed the 3-acylation of both anthocyanidin 3- glucosides and anthocyanidin 3,5-diglucosides using trans-caffeoyl-CoA and 4-coumaroyl-CoA as acyl donors. The purified enzyme from Perilla frutescens leaves prefers the monoglucosylated anthocyanins over the diglucosylated anthocyanins with only little regard to the number of hydroxyl groups on the B-ring. The enzyme was significantly inhibited after applying diethylpyrocarbonate and N-ethylmaleimide to the incubation, indicating that histidine and cysteine residues are important for the activity.
   enzyme: pelargonidin 3-O-glucoside 6''-O-p-coumaroyltransferase [Matthiola incana], gene not recorded (protein anthocyanidin glucoside 6''-O-acyltransferase); inhibited by zinc dichloride, zinc sulfate, calcium chloride, copper sulfate, iron(II) sulfate, p-chloromercuribenzoate. Note: The enzymatic activity of an anthocyanidin 3-O-glucoside and 3-O-sambubioside 6''-O-acyltransferase was detected in petals of Matthiola incana in genetic lines possessing the wildtype allele u+. The protein was extracted from petals of Matthiola incana (genetic line 06) and subjected to biochemical assays. It could be shown that the anthocyanidin 3-O-glucoside/3-O-sambubioside 6''-O-acyltransferase catalyzed the transfer of either 4-coumarate or trans-caffeate from the corresponding acyl-CoA donors to the 6''-position of the 3-O-glucose moiety of either pelargonidin-3-O-β-D-glucoside or cyanidin-3-O-β-D-glucoside, forming pelargonidin 3-O-β-D-p-coumaroylglucoside, pelargonidin 3-O-β-D-caffeoylglucoside and cyanidin 3-O-β-D-p-coumaroylglucoside and cyanidin 3-O-β-D-caffeoylglucoside, respectively. In addition and with comparable efficiency anthocyanidin 3-O-sambubioside, i.e. pelargonidin 3-O-β-D-sambubioside and cyanidin 3-O-β-D-sambubioside were accepted as substrates yielding pelargonidin 3-O-β-D-(p-coumaroyl)-sambubioside, pelargonidin 3-O-β-D-(caffeoyl)-sambubioside and cyanidin 3-O-β-D-(p-coumaroyl)-sambubioside and cyanidin 3-O-β-D-(caffeoyl)-sambubioside, respectively. In contrast, anthocyanidin 3,5-diglucoside or anthocyanidin 3-O-sambubioside 5-O-glucoside were not accepted as substrates. The molecular function of the anthocyanidin 3-O-glucoside and 3-O-sambubioside 6''-O-acyltransferase was supported by the observation that only genetic lines of Matthiola incana bearing the u+u+ wild type allele expressed acyltransferase activity and accumulated the corresponding acylated anthocyanidin 3-O-glucoside and - 3O-sambubioside in the flowers. The acyltransferase activity coincided with the accumulation pattern of the acylated anthocyanidine glucosides and reached its maximum between stage 4 (petals unrolled but not unfolded) and stage 5 (petals open).
4. pelargonidin-3-O-β-D-glucoside + (E)-caffeoyl-CoA => pelargonidin 3-O-β-D-caffeoylglucoside + pelargonidin 3-O-β-D-caffeoylglucoside + coenzyme A (EC 2.3.1)
   enzyme: anthocyanin 3-aromatic acyltransferase [Perilla frutescens], encoded by PfAT208; inhibited by Al3+, p-chloromercuribenzoate, diethylpyrocarbonate, N-ethylmaleimide, Zn2+; evidence: PMID 10845463. Note: Anthocyanidin 3-O-glucoside 6''-O-acyltransferase (3AT) has been partially purified and characterized from the red leaves of Perilla frutescens, which accumulate malonylshisonin. A part of the AT208 gene was amplified from Perilla frutescens cDNA library using degenerate primers based on conserved amino acid sequences in anthocyanin aromatic acyltransferases, and used to identify a cDNA clone. The cDNA was recombinantly expressed in Escherichia coli and purified. The recombinant enzyme catalyzed the 3-acylation of both anthocyanidin 3- glucosides and anthocyanidin 3,5-diglucosides using trans-caffeoyl-CoA and 4-coumaroyl-CoA as acyl donors. The purified enzyme from Perilla frutescens leaves prefers the monoglucosylated anthocyanins over the diglucosylated anthocyanins with only little regard to the number of hydroxyl groups on the B-ring. The enzyme was significantly inhibited after applying diethylpyrocarbonate and N-ethylmaleimide to the incubation, indicating that histidine and cysteine residues are important for the activity.
   enzyme: pelargonidin 3-O-glucoside 6''-O-caffeoyltransferase [Matthiola incana], gene not recorded (protein anthocyanidin glucoside 6''-O-acyltransferase); inhibited by copper sulfate, zinc dichloride, p-chloromercuribenzoate, calcium chloride, iron(II) sulfate. Note: The enzymatic activity of an anthocyanidin 3-O-glucoside and 3-O-sambubioside 6''-O-acyltransferase was detected in petals of Matthiola incana in genetic lines possessing the wildtype allele u+. The protein was extracted from petals of Matthiola incana (genetic line 06) and subjected to biochemical assays. It could be shown that the anthocyanidin 3-O-glucoside/3-O-sambubioside 6''-O-acyltransferase catalyzed the transfer of either 4-coumarate or trans-caffeate from the corresponding acyl-CoA donors to the 6''-position of the 3-O-glucose moiety of either pelargonidin-3-O-β-D-glucoside or cyanidin-3-O-β-D-glucoside, forming pelargonidin 3-O-β-D-p-coumaroylglucoside, pelargonidin 3-O-β-D-caffeoylglucoside and cyanidin 3-O-β-D-p-coumaroylglucoside and cyanidin 3-O-β-D-caffeoylglucoside, respectively. In addition and with comparable efficiency anthocyanidin 3-O-sambubioside, i.e. pelargonidin 3-O-β-D-sambubioside and cyanidin 3-O-β-D-sambubioside were accepted as substrates yielding pelargonidin 3-O-β-D-(p-coumaroyl)-sambubioside, pelargonidin 3-O-β-D-(caffeoyl)-sambubioside and cyanidin 3-O-β-D-(p-coumaroyl)-sambubioside and cyanidin 3-O-β-D-(caffeoyl)-sambubioside, respectively. In contrast, anthocyanidin 3,5-diglucoside or anthocyanidin 3-O-sambubioside 5-O-glucoside were not accepted as substrates. The molecular function of the anthocyanidin 3-O-glucoside and 3-O-sambubioside 6''-O-acyltransferase was supported by the observation that only genetic lines of Matthiola incana bearing the u+u+ wild type allele expressed acyltransferase activity and accumulated the corresponding acylated anthocyanidin 3-O-glucoside and - 3O-sambubioside in the flowers. The acyltransferase activity coincided with the accumulation pattern of the acylated anthocyanidine glucosides and reached its maximum between stage 4 (petals unrolled but not unfolded) and stage 5 (petals open).
5. pelargonidin-3-O-β-D-glucoside + malonyl-CoA => pelargonidin-3-O-(6"-O-malonyl-β-D-glucoside) + coenzyme A (EC 2.3.1.171)
   enzyme: anthocyanidin-3-O-glucoside-6"-malonyltransferase [Dahlia variabilis], encoded by Dv3MaT; inhibited by Cu2+, N-ethylmaleimide; evidence: PMID 12481098. Note: The cDNA (Dv3MaT) encoding the anthocyanidin 3-O-glucoside-6"-O-malonyltransferase in Dahlia variabilis was isolated and recombinant expressed in E. coli. The purified enzyme catalyzed the malonyl-CoA-dependent malonyl transfer to pelargonidin 3-O-glucoside to produce pelargonidin 3-O-6"-O-malonylglucoside. In addition, transgenic Petunia lines harboring Dv3MaT accumulated cyanidin 3-O-6"-O-malonylglucoside-5-O-glucoside and cyanidin 3-O-6"-O-malonylglucoside which had not been found in the host plants before. It has been shown that the 6"-O-malonylation contributed to both stability of the pigment and increased resistance against β-glucosidase.
   enzyme: pelargonidin 3-O-glucoside 6"-O-malonyltransferase [Chrysanthemum x morifolium], encoded by 3MaT2. Note: Utilizing a homology-based strategy with the highly conserved motifs 2 and 3 of the versatile acyltransferase family (VAT) the screen of a Chrysanthemum petals cDNA library resulted in the identification of a cDNA encoding for a cyanidin 3-O-glucoside 6"-O-malonyltransferase (3MaT2) of Dendrathema x morifolium. The gene was recombinant expressed in E. coli, purified to homogeneity and biochemically characterized. The recombinant protein was able to convert cyanidin-3-O-β-D-glucoside to cyanidin 3-O-(6"-O-malonyl)-β-glucoside utilizing malonyl-CoA as acyl donor. However 3MaT2 was also able to use delphinidin-3-O-β-D-glucoside and pelargonidin-3-O-β-D-glucoside as acyl acceptor (see delphinidin-3-O-β-D-glucoside + malonyl-CoA → delphinidin 3-O-(6''-O-malonyl)-β-glucoside + coenzyme A and pelargonidin-3-O-β-D-glucoside + malonyl-CoA → pelargonidin-3-O-(6"-O-malonyl-β-D-glucoside) + coenzyme A). The 3MaT2 had high sequence homology (89%) with a second malonyltransferase identified in Dendrathema x morifolium, i.e. 3MAT1 but exhibited different enzyme activities because it could also catalyze the consecutive second malonylation acting as anthocyanidin 3-O-glucoside 3",6"-dimalonyltransferase and forming cyanidin 3-O-(3'',6''-O-dimalonyl-β-glucopyranoside) in the process.
   enzyme: pelargonidin 3-O-glucoside 6"-O-malonyltransferase [Chrysanthemum x morifolium], encoded by 3MaT1. Note: Utilizing a homology-based strategy with the highly conserved motifs 2 and 3 of the versatile acyltransferase family (VAT) the screen of a Chrysanthemum petals cDNA library resulted in the identification of a cDNA encoding for a cyanidin 3-O-glucoside 6"-O-malonyltransferase (3MaT1) of Dendrathema x morifolium. The gene was recombinant expressed in E. coli, purified to homogeneity and biochemically characterized. Both the recombinant protein and the crude extract from Chrysanthemum petals were able to convert cyanidin-3-O-β-D-glucoside to cyanidin 3-O-(6"-O-malonyl)-β-glucoside utilizing malonyl-CoA as acyl donor. However 3MaT1 was also able to use delphinidin-3-O-β-D-glucoside and pelargonidin-3-O-β-D-glucoside as acyl acceptor (see delphinidin-3-O-β-D-glucoside + malonyl-CoA → delphinidin 3-O-(6''-O-malonyl)-β-glucoside + coenzyme A and pelargonidin-3-O-β-D-glucoside + malonyl-CoA → pelargonidin-3-O-(6"-O-malonyl-β-D-glucoside) + coenzyme A). The 3MaT1 had high sequence homology (89%) with a second malonyltransferase identified in Dendrathema x morifolium, i.e. 3MAT2 but exhibited exclusively anthocyanidin 3-O-6"-monomalonyltransferase activity.
6. pelargonidin-3-O-β-D-glucoside + UDP-α-D-glucose => pelargonin + UDP (EC 2.4.1)
   enzyme: anthocyanin 5-O-glucosyltransferase [Perilla frutescens], encoded by PF3R4; inhibited by p-chloromercuribenzoate
   enzyme: anthocyanin 5-O-glucosyltransferase [Glandularia x hybrida], encoded by HGT8; inhibited by p-chloromercuribenzoate

Genes (6): PfAT208, Dv3MaT, 3MaT2, 3MaT1, PF3R4, HGT8

Pathway name: pelargonidin conjugates biosynthesis

Identifier: PWY-5139
Pathway class: Anthocyanin Biosynthesis
Part of: superpathway of anthocyanin biosynthesis (from pelargonidin 3-O-glucoside)
Linked pathways: pelargonin -> salvianin biosynthesis
Expected taxonomic range: Magnoliopsida
References: PMID 10066805, 10845463, 12481098, 11905966, 751641, 680134

Summary:
General background: Anthocyanins are produced in two distinguished sets of reactions, the first one (early-stage) leading to the first stable anthocyanidin, i.e. anthocyanidin-3-O-glucosides (anthocyanin biosynthesis) and the second one (late-stage) comprising further modification of those compounds such as glycosylation, acylation and methylation (this pathway). These late-stage reactions are concerned with fine adjustment for a variety of floral color which is diverse and less understood than the steps involved in the early-stage reactions [PMID 10066805] [PMID 10845463]. The decoration of pelargonidin (this pathway) is typical for a variety of plants such as Perilla frutescens, Verbena hybrida, Silene dioica [PMID 10066805] and Dahlia variabilis [PMID 12481098]. Many of the above mentioned plants are characterized by anthocyanins that are intermediately 5-O-glucosylated. About the pathway: All the modifications of the anthocyanidin-3-O-glucosides contribute to the stability of the anthocyanins and/or the refinement of the colors which appear in flowers and fruits. The 5-O-glucosylation of anthocyanidin-3-O-glucosides, catalyzed by the anthocyanin 5-O-glucosyltransferase (5-GT) does not significantly change the color of anthocyanins but is important for further modification of anthocyanin molecules [PMID 11905966] [PMID 10066805]. It has been discussed that these modifications increase the stability and color variation towards purple hues by inter- and intramolecular stacking of the anthocyanins with polyphenols. A significant contribution to intensification of color and color shift towards blue is accomplished by aromatic acylation with hydroxycinnamic acids of the anthocyanin molecules due to a bathochromic shift. The enzyme catalyzing this step, anthocyanin 3-O-glucoside-6"-O-acyltransferase has been characterized in Perilla frutescens [PMID 10845463]. The exact metabolic succession of aromatic acylation (C-ring 3-position, A-ring 5-position) of the anthocyanin glucosides (mono-, diglucoside) is not known and may depend on the species involved (compare salvianin biosynthesis and gentiodelphin biosynthesis). The other type of acylation that commonly contributes to furnish anthocyanins and many other secondary metabolites, i.e. aliphatic acylation, such as malonylation is thought to enhance pigment solubility in water, protect the anthocyanins from enzymatic degradation and facilitates the uptake of anthocyanins into vacuoles. The malonylation of anthocyanins, for instance catalyzed by the anthocyanidin 3-O-glucoside-6"-O-malonyltransferase [PMID 12481098] generally occurs under strict regiocontrol during the late stage of their biosynthesis. Other modifications of the anthocyanins involve further glycosylations catalyzed by anthocyanidin 3-O-glucoside-6"-O-rhamnosyltransferase and anthocyanidin 3-O-rutinoside-5-O-glucosyltransferase [PMID 751641]. Rhamnosylation appears to be a frequent step altering the structure of compounds and the nucleoside has been shown to be produced in plants, e.g. in red campion [PMID 680134].
